Dinoprost
Ovis aries, Comparative Toxicogenomics Database, MeSH D015237

Dinoprost results in increased expression of mRNA:
- HSD11B1 (PMID 22205698)
- PTGS2 (PMID 18809207)

Interactions in context:
- Dinoprost results in increased expression of and results in increased activity of HSD11B1 protein (PMID 22205698)
- Arachidonic Acid promotes the reaction [OXT protein results in increased secretion of Dinoprost] (PMID 16254031)
- Progesterone inhibits the reaction [OXT protein results in increased secretion of Dinoprost] (PMID 16254031)

Effects on cell and tissue processes:
- Dinoprost affects estrous cycle (PMID 30853570)
